Nfkbia (NFKB inhibitor alpha)
Rattus norvegicus, PhosphoSitePlus regulatory sites

Protein type: DNA-binding; Inhibitor
UniProt: Q63746

Modified sites with a known effect (3):
- S32 phosphorylation: LVDDRHDsGLDSMKD | function: activity, induced; intracellular localization | process: apoptosis, altered; transcription, induced; transcription, altered | note: A S32A,S36A double mutant of IkBA inhibits the NFkB/p65-induced increase in dor (delta opiod receptor) promoter transcription; Cells expressing IKBa S32A S36A are more susceptible to apoptosis while in suspension  than cells expressing wt IKBa.; inhibits nuclear translocation of p65-p50 | PMID 11490015; 16316997; 16407217; 35842713
- S36 phosphorylation: RHDSGLDsMKDEDYE | function: activity, induced | process: apoptosis, altered; transcription, altered | note: A S32A,S36A double mutant of IkBA inhibits the NFkB/p65-induced increase in dor (delta opiod receptor) promoter transcription; Cells expressing IKBa S32A S36A are more susceptible to apoptosis while in suspension  than cells expressing wt IKBa. | PMID 16316997; 16407217
- Y42 phosphorylation: DSMKDEDyEQMVKEL | function: activity, induced | process: cell growth, altered | PMID 15935065
